(R)-lactaldehyde + 3-hydroxypyruvate = (3S,4R,5R)-3,4,5-trihydroxy-2-oxohexanoate
Rhea reaction RHEA:80067

Left side:
- (R)-lactaldehyde: CHEBI:17167; formula C3H6O2, charge 0; SMILES C[C@@H](O)C=O
- 3-hydroxypyruvate: CHEBI:17180; formula C3H3O4, charge -1; SMILES O=C([O-])C(=O)CO
Right side:
- (3S,4R,5R)-3,4,5-trihydroxy-2-oxohexanoate: CHEBI:231437; formula C6H9O6, charge -1; SMILES C[C@@H](O)[C@@H](O)[C@H](O)C(=O)C(=O)[O-]
Reaction SMILES (left to right): [H]C(=O)[C@@H](C)O.O=C([O-])C(=O)CO>>C[C@@H](O)[C@@H](O)[C@H](O)C(=O)C(=O)[O-]
Status: approved, chemically balanced.
Comment: Published in: DOI=10.1039/C6GC02652D de Berardinis V., Guerard-Helaine C., Darii E., Bastard K., Helaine V., Mariage A., Petit J.-L., Poupard N., Sanchez-Moreno I., Stam M., Gefflaut T., Salanoubat M., Lemaire M. Expanding the reaction space of aldolases using hydroxypyruvate as a nucleophilic substrate Green Chem. 19:519-526 (2017)

Enzymes curated in Swiss-Prot (1 proteins, 1 organisms):
- Rhizorhabdus wittichii (strain DSM 6014 / CCUG 31198 / JCM 15750 / NBRC 105917 / EY 4224 / RW1) (Sphingomonas wittichii): Swit_5035, Hydroxypyruvate/pyruvate aldolase (A0A9J9HGY6; experimental)
